tRNA Charging in Escherichia coli O26:H11 str. 11368
Subsystem of iECO26_1355, a genome-scale metabolic model of Escherichia coli O26:H11 str. 11368. It holds 22 reactions and 23 genes.

reaction | equation | compartment | EC | gene rule | PMID
ALATRS: Alanyl-tRNA synthetase | L-Alanine + ATP + TRNA(Ala) → L-Alanyl-tRNA(Ala) + AMP + Diphosphate | cytosol | 6.1.1.7 | alaS [ECO26_3760] | -
ARGTRS: Arginyl-tRNA synthetase | L-Arginine + ATP + TRNA(Arg) → AMP + L-Arginyl-tRNA(Arg) + Diphosphate | cytosol | 6.1.1.19 | argS [ECO26_2728] | -
ASNTRS: Asparaginyl-tRNA synthetase | L-Asparagine + ATP + TRNA Asn → AMP + L-Asparaginyl-tRNA(Asn) + Diphosphate | cytosol | 6.1.1.22 | asnS [ECO26_1057] | -
ASPTRS: Aspartyl-tRNA synthetase | L-Aspartate + ATP + TRNA(Asp) → AMP + L-Aspartyl-tRNA(Asp) + Diphosphate | cytosol | 6.1.1.12, 6.1.1.23 | aspS [ECO26_2718] | -
GLNTRS: Glutaminyl-tRNA synthetase | ATP + L-Glutamine + TRNA(Gln) → AMP + L-Glutaminyl-tRNA(Gln) + Diphosphate | cytosol | 6.1.1.18 | glnS [ECO26_0744] | -
GLYTRS: Glycyl-tRNA synthetase | ATP + Glycine + TRNA(Gly) → AMP + Glycyl-tRNA(Gly) + Diphosphate | cytosol | 6.1.1.14 | glyS [ECO26_5043] and glyQ [ECO26_5042] | -
CYSTRS: Cysteinyl-tRNA synthetase | ATP + L-Cysteine + TRNA(Cys) → AMP + L-Cysteinyl-tRNA(Cys) + Diphosphate | cytosol | 6.1.1.16, 6.1.1.15 | cysS [ECO26_0559] | -
HISTRS: Histidyl-tRNA synthetase | ATP + L-Histidine + TRNA(His) → AMP + L-Histidyl-tRNA(His) + Diphosphate | cytosol | 6.1.1.21 | hisS [ECO26_3561] | -
ILETRS: Isoleucyl-tRNA synthetase | ATP + L-Isoleucine + TRNA(Ile) → AMP + L-Isoleucyl-tRNA(Ile) + Diphosphate | cytosol | 6.1.1.5 | ileS [ECO26_0026] | -
LYSTRS: Lysyl-tRNA synthetase | ATP + L-Lysine + TRNA(Lys) → AMP + L-Lysine-tRNA (Lys) + Diphosphate | cytosol | 6.1.1.6 | lysS [ECO26_3979] | -
METTRS: Methionyl-tRNA synthetase | ATP + L-Methionine + TRNA(Met) → AMP + L-Methionyl-tRNA (Met) + Diphosphate | cytosol | 6.1.1.10 | metG [ECO26_3023] | -
FMETTRS: Methionyl-tRNA formyltransferase | 10-Formyltetrahydrofolate + L-Methionyl-tRNA (Met) → N-Formylmethionyl-tRNA + H+ + 5,6,7,8-Tetrahydrofolate | cytosol | 2.1.2.9 | fmt [ECO26_4389] | -
LEUTRS: Leucyl-tRNA synthetase | ATP + L-Leucine + TRNA(Leu) → AMP + L-Leucyl-tRNA(Leu) + Diphosphate | cytosol | 6.1.1.4 | leuS [ECO26_0716] | -
PHETRS: Phenylalanyl-tRNA synthetase | ATP + L-Phenylalanine + TRNA(Phe) → AMP + L-Phenylalanyl-tRNA(Phe) + Diphosphate | cytosol | 6.1.1.20 | pheT [ECO26_2485] and pheS [ECO26_2486] | -
SERTRS: Seryl-tRNA synthetase | ATP + L-Serine + TRNA(Ser) → AMP + Diphosphate + L-Seryl-tRNA(Ser) | cytosol | 6.1.1.11 | serS [ECO26_1019] | -
SERTRS2: Seryl-tRNA synthetase (selenocystein) | ATP + L-Serine + TRNA(SeCys) → AMP + Diphosphate + L-Seryl-tRNA(Sec) | cytosol | 6.1.1.11 | serS [ECO26_1019] | -
SELCYSS: Selenocysteine synthase | Selenophosphate + L-Seryl-tRNA(Sec) → H+ + Phosphate + L-Selenocysteinyl-tRNA(Sec) | cytosol | 2.9.1.1 | selA [ECO26_5010] | -
PROTRS: Prolyl-tRNA synthetase | ATP + L-Proline + TRNA(Pro) → AMP + Diphosphate + L-Prolyl-tRNA(Pro) | cytosol | 6.1.1.15 | proS [ECO26_0199] | -
THRTRS: Threonyl-tRNA synthetase | ATP + L-Threonine + TRNA(Thr) → AMP + Diphosphate + L-Threonyl-tRNA(Thr) | cytosol | 6.1.1.3 | thrS [ECO26_2491] | -
TYRTRS: Tyrosyl-tRNA synthetase | ATP + TRNA(Tyr) + L-Tyrosine → AMP + Diphosphate + L-Tyrosyl-tRNA(Tyr) | cytosol | 6.1.1.1 | tyrS [ECO26_2366] | -
TRPTRS: Tryptophanyl-tRNA synthetase | ATP + TRNA(Trp) + L-Tryptophan → AMP + Diphosphate + L-Tryptophanyl-tRNA(Trp) | cytosol | 6.1.1.2 | trpS [ECO26_4472] | -
VALTRS: Valyl-tRNA synthetase | ATP + TRNA(Val) + L-Valine → AMP + Diphosphate + L-Valyl-tRNA(Val) | cytosol | 6.1.1.9 | valS [ECO26_5428] | -